RAB30: innate immunity interactions
Curated in InnateDB. Organism: Homo sapiens.

- RAB30 interacts with BCL6 (physical association; RAB30 dna). chromatin immunoprecipitation assay, germinal center B cell, tonsil, PMID 19965633